ModelSEED model template for fungi. Each reaction is followed by the functional roles that bring it into a model.

Parapyruvate <=> 2 Pyruvate (rxn00004; conditional)
  requires: 4-hydroxy-4-methyl-2-oxoglutarate aldolase (EC 4.1.3.17)
4-Carboxy-4-hydroxy-2-oxoadipate <=> Pyruvate + Oxaloacetate (rxn00255; conditional)
  requires: 4-hydroxy-4-methyl-2-oxoglutarate aldolase (EC 4.1.3.17)
H2O + 4-Hydroxybenzoyl-CoA <=> CoA + H+ + 4-Hydroxybenzoate (rxn00965; conditional)
NADH + O2 + H+ + 4-Hydroxybenzoate <=> H2O + NAD + Protocatechuate (rxn00960; conditional)
H+ + Protocatechuate <=> CO2 + Catechol (rxn00593; conditional)
O2 + Catechol <=> H+ + 2-Hydroxymuconic semialdehyde (rxn00587; conditional)
  requires: catechol 2,3-dioxygenase (EC 1.13.11.2)
Formate + H+ + Oxopent-4-enoate <=> H2O + 2-Hydroxymuconic semialdehyde (rxn01896; conditional)
O2 + 2,3-Dihydroxybenzoate <=> H+ + 3-Carboxy-2-hydroxymuconate semialdehyde (rxn01096; conditional)
  requires: 2,3-dihydroxybenzoate 3,4-dioxygenase (EC 1.13.11.14)
CO2 + 2-Hydroxymuconic semialdehyde <=> H+ + 3-Carboxy-2-hydroxymuconate semialdehyde (rxn01994; conditional)
H2O + NAD + 2-Hydroxymuconic semialdehyde <=> NADH + 2 H+ + 2-Hydroxymuconate (rxn01993; conditional)
  requires: aminomuconate-semialdehyde dehydrogenase (EC 1.2.1.32)
2-Hydroxymuconate => 4-Oxalocrotonate (rxn02788; conditional)
  requires: 4-oxalocrotonate tautomerase (EC 5.3.2.-)
H+ + 4-Oxalocrotonate <=> CO2 + Oxopent-4-enoate (rxn01894; conditional)
NADPH + O2 + H+ + 3-Hydroxybenzoate <=> H2O + NADP + Protocatechuate (rxn01189; conditional)
NADH + O2 + 2 H+ + Protocatechuate <=> H2O + NAD + CO2 + Hydroxyquinol (rxn01190; conditional)
O2 + Hydroxyquinol <=> 2 H+ + 3-Hydroxy-cis,cis-muconate (rxn02852; conditional)
  requires: hydroxyquinol 1,2-dioxygenase (EC 1.13.11.37)
Maleylacetate <=> 3-Hydroxy-cis,cis-muconate (rxn02746; gapfilling)
NADPH + H+ + Acetoacetyl-CoA => NADP + (S)-3-Hydroxybutyryl-CoA (rxn01452; conditional)
  requires: 3-hydroxybutyryl-CoA dehydrogenase (EC 1.1.1.157)
NADH + O2 + H+ + 3-Hydroxybenzoate <=> H2O + NAD + Gentisate (rxn01884; conditional)
NAD + 3-Oxoadipate <=> NADH + H+ + Maleylacetate (rxn02141; conditional)
Succinyl-CoA + 3-Oxoadipate <=> Succinate + 3-Oxoadipyl-CoA (rxn02143; conditional)
NADP + 3-Oxoadipate <=> NADPH + H+ + Maleylacetate (rxn02142; conditional)
H2O + 3-oxoadipate-enol-lactone => 3-Oxoadipate (rxn02144; conditional)
  requires: Beta-ketoadipate enol-lactone hydrolase (EC 3.1.1.24)
H+ + Glutaconyl-1-CoA <=> CO2 + Crotonyl-CoA (rxn02169; conditional)
4-Carboxymuconolactone <=> H+ + 3-Carboxy-cis,cis-muconate (rxn02369; conditional)
  requires: 3-carboxy-cis,cis-muconate cycloisomerase (EC 5.5.1.2)
4-Carboxy-2,5-dihydro-2-oxofuran-5-acetate <=> H+ + 3-Carboxy-cis,cis-muconate (rxn02370; conditional)
4-Carboxymuconolactone => CO2 + 3-oxoadipate-enol-lactone (rxn02483; conditional)
  requires: 4-carboxymuconolactone decarboxylase (EC 4.1.1.44)
NADH + O2 + H+ + Benzene <=> NAD + cis-Benzeneglycol (rxn02526; conditional)
NAD + cis-Benzeneglycol <=> NADH + H+ + Catechol (rxn00583; conditional)
O2 + Catechol => 2 H+ + cis,cis-Muconate (rxn00588; conditional)
  requires: Catechol 1,2-dioxygenase (EC 1.13.11.1) OR catechol 1,2-dioxygenase (EC 1.13.11.1)
4-Carboxy-4-hydroxy-2-oxoadipate <=> H2O + 4-Oxalomesaconate (rxn03089; conditional)
4-Oxalomesaconate <=> 4-Carboxy-2-hydroxyhexa-2,4-dienedioate (rxn07630; conditional)
Parapyruvate <=> H2O + 4-Methylene-2-oxoglutarate (rxn03442; conditional)
NADH + O2 + 2 H+ + Orthanilic acid <=> NAD + NH3 + 3-Sulfocatechol (rxn03496; conditional)
H2O + O2 + 3-Sulfocatechol <=> 2 H+ + Sulfite + 2-Hydroxymuconate (rxn07602; conditional)
  requires: catechol 2,3-dioxygenase (EC 1.13.11.2)
NAD + Pimeloyl-CoA <=> NADH + H+ + 6-Carboxyhex-2-enoyl-CoA (rxn03622; conditional)
H2O + 2-Oxocyclohexane-1-carbonyl-CoA <=> H+ + Pimeloyl-CoA (rxn03871; conditional)
NAD + 2-Hydroxycyclohexane-1-carboxyl-CoA <=> NADH + H+ + 2-Oxocyclohexane-1-carbonyl-CoA (rxn03864; gapfilling)
H2O + Cyclohexa-1,5-dienecarbonyl-CoA <=> 6-Hydroxycyclohex-1-enecarbonyl-CoA (rxn03876; conditional)
NAD + 6-Hydroxycyclohex-1-enecarbonyl-CoA <=> NADH + H+ + 6-Ketoxycyclohex-1-ene-1-carboxyl-CoA (rxn03863; gapfilling)
H2O + Cyclohex-1-ene-1-carboxyl-CoA <=> 2-Hydroxycyclohexane-1-carboxyl-CoA (rxn03879; conditional)
H2O + 6-Carboxyhex-2-enoyl-CoA <=> 3-Hydroxypimelyl-CoA (rxn03880; conditional)
NAD + 3-Hydroxypimelyl-CoA <=> NADH + H+ + 3-Ketopimelyl-CoA (rxn03617; conditional)
  requires: 3-hydroxypimeloyl-CoA dehydrogenase (EC 1.1.1.259)
CoA + 3-Ketopimelyl-CoA <=> Acetyl-CoA + Glutaryl-CoA (rxn03866; conditional)
Cyclohexa-1,5-dienecarbonyl-CoA <=> Cyclohex-2,5-diene-1-carboxyl-CoA (rxn03888; gapfilling)
Cyclohexa-1,5-dienecarbonyl-CoA <=> Cyclohex-1,4-diene-1-carboxyl-CoA (rxn03889; gapfilling)
ATP + CoA + Hexahydrobenzoic acid <=> PPi + AMP + Cyclohexane-1-carboxyl-CoA (rxn03896; conditional)
NADH + O2 + H+ + Benzoate => NAD + cis-1,2-dihydroxybenzoate (rxn03897; conditional)
  requires: Benzoate 1,2-dioxygenase beta subunit (EC 1.14.12.10) OR Benzoate 1,2-dioxygenase alpha subunit (EC 1.14.12.10)
NAD + cis-1,2-dihydroxybenzoate => NADH + CO2 + Catechol (rxn00584; conditional)
  requires: 1,2-dihydroxycyclohexa-3,5-diene-1-carboxylate dehydrogenase (EC 1.3.1.25)
NADPH + O2 + H+ + Benzoate => NADP + cis-1,2-dihydroxybenzoate (rxn03898; conditional)
  requires: Benzoate 1,2-dioxygenase beta subunit (EC 1.14.12.10) OR Benzoate 1,2-dioxygenase alpha subunit (EC 1.14.12.10)
H2O + 4-Carboxy-2-hydroxymuconate semialdehyde <=> Formate + H+ + 4-Methylene-2-oxoglutarate (rxn11610; conditional)
NADH + O2 + 2 H+ + 4-Hydroxybenzoate <=> H2O + NAD + CO2 + Quinol (rxn00961; conditional)
NADPH + O2 + H+ + 4-Hydroxybenzoate <=> H2O + NADP + Protocatechuate (rxn00962; conditional)
NADPH + O2 + 2 H+ + Protocatechuate <=> H2O + NADP + CO2 + Hydroxyquinol (rxn01191; conditional)
NADPH + O2 + 2 H+ + 4-Hydroxybenzoate <=> H2O + NADP + CO2 + Quinol (rxn00963; conditional)
O2 + Protocatechuate => 2 H+ + 3-Carboxy-cis,cis-muconate (rxn01192; conditional)
  requires: Protocatechuate 3,4-dioxygenase alpha chain (EC 1.13.11.3) OR Protocatechuate 3,4-dioxygenase beta chain (EC 1.13.11.3) OR protocatechuate 3,4-dioxygenase (EC 1.13.11.3)
H2O + H+ + 4-Oxalocrotonate <=> CO2 + 4-Hydroxy-2-oxovalerate (rxn02948; conditional)
2 H2O + 6-Ketoxycyclohex-1-ene-1-carboxyl-CoA <=> H+ + 3-Hydroxypimelyl-CoA (rxn03873; conditional)

These steps belong to the pathway Benzoate degradation.